(2E)-Hexenoyl-[acp] (cpd11473) in ModelSEED biochemistry

formula C17H29N2O8PRS, charge -1, mass 453.0; SMILES *[NH2+][C@@H](COP(=O)([O-])OCC(C)(C)[C@@H](O)C(=O)NCCC(=O)NCCSC(=O)/C=C/CCC)C(*)=O

Synonyms: Hex-2-enoyl-ACPs; O-(S-2E-hexenoylpantetheine-4'-phosphoryl)-L-serine residue; O-(S-2E-hexenoylpantetheine-4'-phosphoryl)-L-serine(1-) residue; a (2E)-hex-2-enoyl-[acp]; a trans hex-2-enoyl-[acp]; trans-Hex-2-enoyl-[acp]; trans-Hex-2-enoyl-[acyl-carrier protein]; trans-hex-2-enoyl-acp

KEGG C05748; MetaCyc Hex-2-enoyl-ACPs; ChEBI 78458; BiGG thex2eACP

Formed in:
- NAD + Hexanoyl-ACP <=> NADH + H+ + (2E)-Hexenoyl-[acp] (rxn05326, EC 1.3.1.9, 2.3.1.86)
- D-3-Hydroxyhexanoyl-[acp] <=> H2O + (2E)-Hexenoyl-[acp] (rxn05330, EC 2.3.1.85, 2.3.1.86)
- NADP + Hexanoyl-ACP <=> NADPH + H+ + (2E)-Hexenoyl-[acp] (rxn05357, EC 1.3.1.10, 1.3.1.39)
- 3-hydroxyhexanoyl-acp <=> H2O + (2E)-Hexenoyl-[acp] (rxn12928)
- (3R)-hydroxyhexanoyl-[ACP] <=> H2O + (2E)-Hexenoyl-[acp] (rxn51448)